LINC01750 (Homo sapiens): relations recorded in Comparative Toxicogenomics Database

LINC01750 is affected by N,N-diethyl-m-toluamide [PMID 28991164]; benzo[a]pyrene [PMID 32234424]; fipronil [PMID 28991164]; gold molecular entity [PMID 34973136].